MNXR169840: isocitrate dehydrogenase (NADP(+))

Reaction: 2-hydroxyglutarate (MNXM1101251) + NADP(+) (MNXM5) = 2-oxoglutarate (MNXM1368744) + H(+) (MNXM1) + NADPH (MNXM738702)
Mass and charge balanced.
EC numbers: 1.1.1.42 (isocitrate dehydrogenase (NADP(+)))

The same reaction in each source database:
- Rhea 52308: 2-hydroxyglutarate + NADP(+) = 2-oxoglutarate + NADPH + H(+)
- SABIO-RK 15085: H+ + NADPH + 2-Oxoglutarate = NADP+ + 2-Hydroxyglutarate
